Reaction: 2 Cytochrome c + L-Galactono-1,4-lactone <-> L-Ascorbate + 2 Reduced cytochrome c (SABIO-RK)

Brassica oleracea: L-galactonolactone dehydrogenase (EC 1.3.2.3), O47881. Source: Isolation of a cDNA coding for L-galactono-gamma-lactone dehydrogenase, an enzyme involved in the biosynthesis of ascorbic acid in plants. Purification, characterization, cDNA cloning, and expression in yeast (PMID 9374475).
  - Cytochrome c + L-Galactono-1,4-lactone => L-Ascorbate + Reduced cytochrome c; rate law Michaelis-Menten; pH 8.4, 22 °C; concentration(L-Galactono-1,4-lactone) 0.001 to 0.0326 M, Km(L-Galactono-1,4-lactone) 0.0033 M, Vmax 1.183e-07 katal, concentration(Cytochrome c) 1.5 mg/ml, specific enz. activity 0.8467 mol s^-1 g^-1